# LRIG1
Type: protein
Organism: Homo sapiens
Identifier: Q96JA1
Protein name: Leucine-rich repeats and immunoglobulin-like domains protein 1

Curated causal relations that act on it:
1. CBL (E3 ubiquitin-protein ligase CBL) down-regulates LRIG1 by ubiquitination.
  Evidence (PMID 15282549; Homo sapiens, skin): We report upregulation of lrig1 transcript and protein upon egf stimulation, and physical association of the encoded protein with the four egfr orthologs of mammals. Upregulation of lrig1 is followed by enhanced ubiquitylation and degradation of egfr. The underlying mechanism involves recruitment of c-cbl, an e3 ubiquitin ligase that simultaneously ubiquitylates egfr and lrig1 and sorts them for degradation.
2. CBLC (E3 ubiquitin-protein ligase CBL-C) down-regulates LRIG1 by ubiquitination.
  Evidence (PMID 15282549; Homo sapiens, skin): Upregulation of lrig1 is followed by enhanced ubiquitylation and degradation of egfr. The underlying mechanism involves recruitment of c-cbl, an e3 ubiquitin ligase that simultaneously ubiquitylates egfr and lrig1 and sorts them for degradation